Organism: Methylobacterium radiotolerans (strain ATCC 27329 / DSM 1819 / JCM 2831 / NBRC 15690 / NCIMB 10815 / 0-1)

Member: 2-dehydro-3-deoxyphosphooctonate aldolase, gene kdsA (Mrad2831_0980), UniProt B1LZU2, EC 2.5.1.55
  D-arabinose 5-phosphate + phosphoenolpyruvate + H2O = 3-deoxy-alpha-D-manno-2-octulosonate-8-phosphate + phosphate [RHEA:14053]
  Location: Cytoplasm
  Evidence for the pathway: by sequence model
Member: 3-deoxy-manno-octulosonate cytidylyltransferase, gene kdsB (Mrad2831_3649), UniProt B1LVX5, EC 2.7.7.38
  3-deoxy-alpha-D-manno-oct-2-ulosonate + CTP = CMP-3-deoxy-beta-D-manno-octulosonate + diphosphate [RHEA:23448]
  Location: Cytoplasm
  Evidence for the pathway: by sequence model

Pathway: lipopolysaccharide biosynthesis (bacterial outer membrane biogenesis) in Methylobacterium radiotolerans (strain ATCC 27329 / DSM 1819 / JCM 2831 / NBRC 15690 / NCIMB 10815 / 0-1).
